Organism: Homo sapiens

Regulation collected from pathway and interaction resources:
MARCHF9 (E3 ubiquitin-protein ligase MARCHF9) inhibits [this gene product] [SIGNOR; PMID 19457934]
FOXP3 (Forkhead box protein P3) regulates transcription of [this gene product] [HTRIdb; PMID 20554955]

Intercellular roles and location: cell surface enzyme, intracellular, plasma membrane, transmembrane, transmembrane predicted

Target: CEMIP2
Identifier: Q9UHN6
Protein name: Cell surface hyaluronidase CEMIP2